Contraceptives, Oral
Homo sapiens, Comparative Toxicogenomics Database, MeSH D003276

Contraceptives, Oral results in increased expression of protein:
- F10, F2, F7, F8, F9, PLG (PMID 133615)
- PRL (PMID 6783445)

Contraceptives, Oral results in increased activity of protein:
- F10, F2, F7 (PMID 4180662)
- DBH (PMID 1122595)
- REN (PMID 1122661)

Contraceptives, Oral results in decreased activity of protein:
- CYP1A2 (PMID 17089110)
- PROS1 (PMID 8598720)
- SERPINC1 (PMID 6514354)

Contraceptives, Oral results in decreased expression of:
- PROC, PROS1 (PMID 15185533)

Contraceptives, Oral results in decreased expression of protein:
- MKI67 (PMID 16019350)

Contraceptives, Oral results in increased expression of:
- PLG (PMID 15185533)

Contraceptives, Oral affects the activity of protein:
- PROC (PMID 9136971)

Interactions in context:
- F5 mutant form results in increased susceptibility to Contraceptives, Oral (PMID 9136971)
- PROC protein affects the susceptibility to Contraceptives, Oral (PMID 8967151)
- SERPINC1 protein affects the susceptibility to Contraceptives, Oral (PMID 8967151)
